Pathway figure: Regulation of NF-кB signaling pathway by bioactive peptides
Paper: Advances in the Regulatory Effects of Bioactive Peptides on Metabolic Signaling Pathways in Tumor Cells. Hongwei Cui, et al. J Cancer. 2019;10(11):2425-2433. PMC6584345, F5
Possible Homo sapiens genes, matched automatically to the figure's text: NFKBIA, EP300

Caption: Regulation of NF-кB signaling pathway by bioactive peptides. As a member of the NF-кB/Rel family, NF-кB is a heterologous dimer composed of p50 and Rel A (p65). SP can transform the external information obtained from the binding of molecules to receptors into a signal that can be recognized inside tumor cells, which can then promote the expression of p65 in tumor cells and activate the nuclear transcription factor NF-кB.
